A biochemical reaction

Equation
S-Adenosyl-L-methionine + NAD+ <=> 5'-Methylthioadenosine + (4aR,7S)-2-(Adenosyl(5')diphospho(5)ribosyl)-7-amino-4-carbamoyl-4a,5,6,7-tetrahydro-2H-cyclopenta[c]pyridine-7-carboxylate

Compounds
NAD+ (C00003, C21H28N7O14P2)
S-Adenosyl-L-methionine (C00019, C15H22N6O5S)
5'-Methylthioadenosine (C00170, C11H15N5O3S)
(4aR,7S)-2-(Adenosyl(5')diphospho(5)ribosyl)-7-amino-4-carbamoyl-4a,5,6,7-tetrahydro-2H-cyclopenta[c]pyridine-7-carboxylate (C22998)

The reaction described above: S-adenosyl-L-methionine:NAD+ aminocarboxypropyltransferase
KEGG reaction R13435

Enzymes
S-adenosyl-L-methionine:NAD+ aminocarboxypropyltransferase (EC 2.5.1.161)
